Organism: Homo sapiens
Assembly: Homodimer

Components:
1. CEBPB (CCAAT/enhancer-binding protein beta, UniProt P17676), 2 copies

PDB structures: 6MG3, 6MG2, 6MG1, 1GU4, 1GTW
Evidence: physical interaction evidence used in manual assertion (ECO:0000353); intact:EBI-10890738
References: PMID 8657121, PMID 23850759, PMID 30566668, PMID 23661758, PMID 28186491

Complex: bZIP transcription factor complex, CEBPB-CEBPB
Complex Portal accession: CPX-3361
Also called: C/EBPbeta complex

Transcription factor complex which binds to a specific DNA consensus sequence to regulate transcription. The DNA recognition sequence depends on the composition of the bZIP dimer with the complex either binding to the preferred region of one of the partners or to a novel bZIP cognate site. This complex regulates the expression of genes involved in immune and inflammatory responses, binding to the regulatory regions of several acute-phase and cytokines genes and probably playing a role in the regulation of acute-phase reaction, inflammation and hemopoiesis.

Properties: Dimerization is mediated by the basic leucine-zipper (bZIP) 60-80 amino acid domain, consisting of a highly conserved DNA binding basic region and a more diversified leucine zipper dimerization region. The latter domain adopts an alpha helical structure where leucine, or leucine-like, side chains line up on the same side of the helix and interact with the alpha helix of the leucine zipper of the other family member to enable dimer formation. DNA binding specificity appears to be linked to low-affinity binding sites which guide transcription factors to their cognate target sites.

Gene Ontology: C/EBP complex (GO:1990647); RNA polymerase II transcription regulatory region sequence-specific DNA binding (GO:0000977); DNA-binding transcription factor activity, RNA polymerase II-specific (GO:0000981); regulation of transcription by RNA polymerase II (GO:0006357); nucleus (GO:0005634)